Melittin (gene MELT, UniProt P01504, HMDBP13929); also called MEL, MLT

Organism: Apis florea
Specific function: Main toxin of bee venom with strong hemolytic activity and antimicrobial activity. It has enhancing effects on bee venom phospholipase A2 activity. This amphipathic toxin binds to negatively charged membrane surface and forms pore by inserting into lipid bilayers inducing the leakage of ions and molecules and the enhancement of permeability that ultimately leads to cell lysis. It acts as a voltage-gated pore with higher selectivity for anions over cations. The ion conductance has been shown to be voltage-dependent. Self-association of melittin in membranes is promoted by high ionic strength, but not by the presence of negatively charged lipids. In vivo, intradermal injection into healthy human volunteers produce sharp pain sensation and an inflammatory response. It produces pain by activating primary nociceptor cells directly and indirectly due to its ability to activate plasma membrane phospholipase A2 and its pore-forming activity.
Domains: Melittin (PF01372)

Gene Ontology
Biological process: hemolysis in other organism; ion transport
Cellular component: other organism cell membrane; pore complex; extracellular region
Molecular function: protein kinase inhibitor activity; toxin activity; porin activity